Clathrin-mediated endocytosis (part 1 of 2)

Organism: Homo sapiens
Source: Reactome R-HSA-8856828

Clathrin-mediated endocytosis (CME) is one of a number of process that control the uptake of material from the plasma membrane, and leads to the formation of clathrin-coated vesicles (Pearse et al, 1975; reviewed in Robinson, 2015; McMahon and Boucrot, 2011; Kirchhausen et al, 2014). CME contributes to signal transduction by regulating the cell surface expression and signaling of receptor tyrosine kinases (RTKs) and G-protein coupled receptors (GPCRs). Most RTKs exhibit a robust increase in internalization rate after binding specific ligands; however, some RTKs may also exhibit significant ligand-independent internalization (reviewed in Goh and Sorkin, 2013). CME controls RTK and GPCR signaling by organizing signaling both within the plasma membrane and on endosomes (reviewed in Eichel et al, 2016; Garay et al, 2015; Vieira et al, 1996; Sorkin and von Zastrow, 2014; Di Fiori and von Zastrow, 2014; Barbieri et al, 2016). CME also contributes to the uptake of material such as metabolites, hormones and other proteins from the extracellular space, and regulates membrane composition by recycling membrane components and/or targeting them for degradation.
Clathrin-mediated endocytosis involves initiation of clathrin-coated pit (CCP) formation, cargo selection, coat assembly and stabilization, membrane scission and vesicle uncoating. Although for simplicity in this pathway, the steps leading to a mature CCP are represented in a linear and temporally distinct fashion, the formation of a clathrin-coated vesicle is a highly heterogeneous process and clear temporal boundaries between these processes may not exist (see for instance Taylor et al, 2011; Antonescu et al, 2011; reviewed in Kirchhausen et al, 2014). Cargo selection in particular is a critical aspect of the formation of a mature and stable CCP, and many of the proteins involved in the initiation and maturation of a CCP contribute to cargo selection and are themselves stabilized upon incorporation of cargo into the nascent vesicle (reviewed in Kirchhausen et al, 2014; McMahon and Boucrot, 2011).
Although the clathrin triskelion was identified early as a major component of the coated vesicles, clathrin does not bind directly to membranes or to the endocytosed cargo. Vesicle formation instead relies on many proteins and adaptors that can bind the plasma membrane and interact with cargo molecules. Cargo selection depends on the recognition of endocytic signals in cytoplasmic tails of the cargo proteins by adaptors that interact with components of the vesicle's inner coat. The classic adaptor for clathrin-coated vesicles is the tetrameric AP-2 complex, which along with clathrin was identified early as a major component of the coat. Some cargo indeed bind directly to AP-2, but subsequent work has revealed a large family of proteins collectively known as CLASPs (clathrin- associated sorting proteins) that mediate the recruitment of diverse cargo into the emerging clathrin-coated vesicles (reviewed in Traub and Bonifacino, 2013). Many of these CLASP proteins themselves interact with AP-2 and clathrin, coordinating cargo recruitment with coat formation (Schmid et al, 2006; Edeling et al, 2006; reviewed in Traub and Bonifacino, 2013; Kirchhausen et al, 2014).
Initiation of CCP formation is also influenced by lipid composition, regulated by clathrin-associated phosphatases and kinases (reviewed in Picas et al, 2016). The plasma membrane is enriched in PI(4,5)P2. Many of the proteins involved in initiating clathrin-coated pit formation bind to PI(4,5)P2 and induce membrane curvature through their BAR domains (reviewed in McMahon and Boucrot, 2011; Daumke et al, 2014). Epsin also contributes to early membrane curvature through its Epsin N-terminal homology (ENTH) domain, which promotes membrane curvature by inserting into the lipid bilayer (Ford et al, 2002).
Following initiation, some CCPs progress to formation of vesicles, while others undergo disassembly at the cell surface without producing vesicles (Ehrlich et al, 2004; Loerke et al, 2009; Loerke et al, 2011; Aguet et al, 2013; Taylor et al, 2011). The assembly and stabilization of nascent CCPs is regulated by several proteins and lipids (Mettlen et al, 2009; Antonescu et al, 2011).
Maturation of the emerging clathrin-coated vesicle is accompanied by further changes in the lipid composition of the membrane and increased membrane curvature, promoted by the recruitment of N-BAR domain containing proteins (reviewed in Daumke et al, 2014; Ferguson and De Camilli, 2012; Picas et al, 2016). Some N-BAR domain containing proteins also contribute to the recruitment of the large GTPase dynamin, which is responsible for scission of the mature vesicle from the plasma membrane (Koh et al, 2007; Lundmark and Carlsson, 2003; Soulet et al, 2005; David et al, 1996; Owen et al, 1998; Shupliakov et al, 1997; Taylor et al, 2011; Ferguson et al, 2009; Aguet et al, 2013; Posor et al, 2013; Chappie et al, 2010; Shnyrova et al, 2013; reviewed in Mettlen et al, 2009; Daumke et al, 2014). After vesicle scission, the clathrin coat is dissociated from the new vesicle by the ATPase HSPA8 (also known as HSC70) and its DNAJ cofactor auxilin, priming the vesicle for fusion with a subsequent endocytic compartment and releasing clathrin for reuse (reviewed in McMahon and Boucrot, 2011; Sousa and Laufer, 2015).
PMID: 17620409, 16516836, 1177317, 20059951, 19696798, 23637288, 19296720, 19458185, 26872272, 25085911, 21445324, 20428113, 24186068, 26246598, 24581490, 15339664, 16903783, 9736607, 19754444, 26829388, 12353027, 27092250, 26042225, 8953040, 22233676, 23891661, 24789820, 26403691, 19092055, 21613550, 9092476, 21447041, 15703209, 8552632, 23823722, 21779028

Part of: Membrane Trafficking
Contains the pathways:
- Cargo recognition for clathrin-mediated endocytosis

Steps in order, 20 in all:

Reaction 1: Initial binding of AP-2 and clathrin to PI(4,5)P2
Reaction: 2 AP-2 Complex [cytosol] + PIP2 [plasma membrane] + clathrin triskelion [cytosol] → PI(4,5)P2:AP-2:clathrin [plasma membrane]
Assembly of an endocytic clathrin-coated pit (CCP) at the plasma membrane depends on the recruitment of the AP-2 adaptor protein complex and clathrin triskelions to the lipid bilayer (reviewed in McMahon and Boucrot, 2011; Robinson, 2015). Transient interactions between the plasma membrane-enriched lipid phosphatidlyinositol 4,5-bisphosphate (PI(4,5)P2) and AP-2 initiate coated pit formation (Beck et al, 1991; Honing et al, 2005; Loerke et al, 2009; Cocucci et al, 2012). A proportion of the transient complexes between AP-2, clathrin and the plasma membrane are rapidly stabilized by the recruitment of a number of proteins, including FCHo proteins, intersectins (ITSNs), EPS15 and SGIP1 among others (Henne et al, 2010; Stimpson et al, 2009; Reider et al, 2009; Cocucci et al, 2012; reviewed in McMahon and Boucrot, 2011). Many of these early players in CCP formation bind both to the plasma membrane and to the AP-2 complex and/or clathrin.
CCP formation is a highly heterogeneous and dynamic process and includes abortive initiation of nearly half of nascent CCPs (Loerke et al, 2009; Aguet et al, 2013). Heterogeneity is in part the result of the widely varied cargo proteins, which compete for a limited number of interaction hubs on AP-2 and clatrhin and influence the other protein components of the CCPs. Heterogeneity may also be partly stochastic, or be influenced by the presence of CCP 'hot spots' in the plasma membrane (Taylor et al, 2011; Antonescu et al, 2011; Gaidarov et al, 1999; Ehrlich et al, 2004; Saffarian et al, 2009; Nunez et al, 2011). It is important to note that although events in this pathway are depicted as occuring sequentially in a defined order, in reality the assembly of a clathrin-coated vesicle may be highly variable and the temporal boundaries are likely less clearly defined. Moreover, not every CCP will have all of the proteins indicated in this pathway.
Where:
  AP-2 Complex = complex of AP2S1, Adaptor protein complex 2 (AP-2) large adaptins, AP2M1, AP2B1
  Adaptor protein complex 2 (AP-2) large adaptins = any of AP2A2(1-939), AP2A1
  PIP2 = 1-phosphatidyl-1D-myo-inositol 4,5-bisphosphate(5-)
  clathrin triskelion = complex of 3 Clathrin heavy chain, 3 Clathrin light chains
  Clathrin heavy chain = any of CLTC, CLTCL1
  Clathrin light chains = any of CLTA, CLTB
  PI(4,5)P2:AP-2:clathrin = complex of 2 AP-2 Complex, PIP2, clathrin triskelion
PMID: 19809571, 19296720, 23891661, 22863004, 26403691, 21445324, 21613550, 1847920, 15916959, 19713939, 10559856, 20448150, 19776351, 21883765, 15339664, 21779028
Leads to: step 2

Reaction 2: FCHo proteins bind nascent clathrin-coated pit
Reaction: SGIP1 [cytosol] + FCHO1,2 dimer [cytosol] + REPS1 [cytosol] + ITSNs [cytosol] + Eps15 [cytosol] + PI(4,5)P2:AP-2:clathrin [plasma membrane] → clathrin-coated pit nucleation module [plasma membrane]
Stabilization of the transient binding of AP-2 and clathrin at the plasma membrane is effected by the recruitment of a number of early acting proteins, including FCHo (F-BAR domain-containing Fer/Cip4 homology domain-only) proteins 1 and 2, intersectins (ITSNs), EPS15, EPS15L1, REPS1 and SGIP1 among others (Henne et al, 2010; Stimpson et al, 2009; Reider et al, 2009; Dergai et al, 2010; Antonescu et al, 2011; reviewed in McMahon and Boucrot, 2011).
FCHo proteins interact with the plasma membrane-enriched PI(4,5)P2 through the F-BAR domain, which recognizes curvature in the membrane (Henne et al, 2010; Henne et al, 2007; Shimada et al, 2007; Umasankar et al, 2012). Other F-BAR proteins, such as FNBP1 and FNBP1L may join the nascent clathrin-coated pit at a slightly later stage (Shimada et al, 2007). Recruitment of EPS15 and ITSN1 and 2 appears coincident with binding of FCHo2 and depends on direct interaction with the AP2 mu homology domain of FCHo2 (Henne et al, 2010).
SGIP1 (Src homology 3-domain growth factor receptor-bound 2-like (endophilin) interacting protein 1) interacts with numerous endocytic proteins including AP-2, ITSN1, REPS1, EPS15, endophilin and amphiphsyin1 and is thought to play a role in clathrin-mediated endocytosis (Trevaskis et al, 2005; Dergai et al, 2010; Uezu et al, 2007). SGIP1 is related to the FCHo proteins and is co-immunoprecipitated in a tripartite complex containing ITSN1 and REPS1 (Dergai et al, 2010). The exact function of SGIP1 in clathrin-mediated endocytosis remains to be elucidated, however recent work suggests SGIP1 and FCHo proteins may contribute to allosteric changes in AP-2 that promote membrane binding and cargo recognition (Hollopeter et al, 2014).
The recruitment of this group of early CCP proteins is rapidly followed by the incorporation of many AP-2 and clathrin molecules, stimulated in part by the FCHo- and SGIP-dependent stabilization of the open, membrane binding conformation of AP-2 (Hollopeter et al, 2014). Alternately, a proportion of the nascent CCPs may undergo abortive initiation (Loerke et al, 2009; Aguet et al, 2013; Antonescu et al, 2011). This is prompted in part through the early recruitment of the 170 kDa isoform of synaptojanin 1 (SYNJ1-170, not shown in this reaction). SYNJ1 catalyzes the hydrolysis of PI(4,5)P2 to PI(4)P and destabilizes the interaction of many early CCP components with the plasma membrane (Perera et al, 2006).
Where:
  FCHO1,2 dimer = any of FCHO1 dimer, FCHO2 dimer
  FCHO1 dimer = complex of 2 FCHO1
  FCHO2 dimer = complex of 2 FCHO2
  ITSNs = any of ITSN1, ITSN2
  clathrin-coated pit nucleation module = complex of SGIP1, FCHO1,2 dimer, REPS1, ITSNs, Eps15, PI(4,5)P2:AP-2:clathrin
PMID: 17158794, 20946875, 22484487, 19296720, 23891661, 17512409, 25303366, 21613550, 19713939, 17540576, 20448150, 19776351, 21779028
Leads to: step 3

Reaction 3: Recruitment of AP-2 complex and clathrin
Reaction: AP-2 Complex [cytosol] + NECAPs [cytosol] + clathrin triskelion [cytosol] + clathrin-coated pit nucleation module [plasma membrane] + AAK1 [cytosol] → PI(4,5)P2:AP-2:clathrin:FCHO1,2:ITSNs:EPS15:REPS1:SGIP1:NECAPs:AAK1 [plasma membrane]
Activated by: ARFGAP1:ARF6:GTP [cytosol]
Recruitment of early acting proteins such as the FCHo and ITSN proteins stabilizes the transient AP-2:clathrin complex at the plasma membrane and is rapidly followed by incorporation of many more molecules of AP-2 and clathrin. AP-2 binding to the plasma-membrane enriched PI(4,5)P2 is reinforced early in the formation of a CCP by the interaction of AP-2 with PIP5K1C, which synthesizes PI(4)P to PI(4,5)P2 (Krauss et al, 2006; Bairstow et al, 2006; Thieman et al, 2009).
AP-2 recruitment is also promoted by conformational changes upon lipid and protein binding. AP-2 is a heterotetramer consisting of two large subunits (alpha and beta1 adaptin), a medium mu2 subunit and a small sigma2 subunit, and exists in a closed conformation when not part of a clathrin-coated pit (Jackson et al, 2010).
Interactions between the AP-2 mu2 subunit and PIP2 within the lipid bilayer stabilize the 'open' conformation of AP-2, exposing binding sites for cargo proteins. The open conformation is also promoted by interaction of AP-2 with early CCP proteins such as SGIP and FCHo2 (Hollopeter et al, 2014). Recruitment of clathrin stimulates the activity of AAK1, an AP-2 kinase that phosphorylates the mu2 subunit of the adaptor complex at Thr156, further stabilizing the open conformation and promoting cargo recruitment (Olusanya et al, 2001; Ricotta et al, 2002; Conner et al, 2002; Conner et al, 2003).
NECAP1 and 2 may also aid in the assembly of an emergent clathrin-coated pit. NECAP proteins have a WxxF motif at the C-terminus that binds with high affinity to the alpha-ear sandwich domain of AP-2 and an N-terminal PH ear domain that interacts both with AP-2 and a wide range of endocytic accessory proteins containing FxDxF motifs (Ritter et al, 2003; Wasiak et al, 2002; Ritter et al, 2013). Clathrin and the NECAP PH ear domain appear to compete for an AP-2 binding site. Clathrin-mediated displacement of the NECAP PH ear domain from its lower affinity AP-2 site may allow release this domain, allowing it to transition to a role in recruiting endocytic accessory proteins and cargo (Ritter et al, 2007; Ritter et al, 2013; reviewed in McMahon and Boucrot, 2011).
Finally, studies have highlighted a role for ARF6 and its GTPase activating protein ARFGAP1 in CCP formation, although the details remain to be established.
ARFGAP1 and ARF6 appear to contribute to the recruitment of some cargo, but may also play a more generalized role in CCP formation (Moravec et al, 2012; Bai et al, 2011). ARFGAP1 binds directly to AP-2 and its GAP activity is required for CME. Consistent with this, silencing of ARFGAP1 impairs CME (Schmid et al, 2006; Rawet et al 2010; Bai et al 2011). ARFGAP1 has activity towards several ARFs, including ARF6 which is found is some CCPs and is known to regulate CME under some circumstances (Moravec et al, 2003; Palacios et al, 2002; Paleotti et al, 2005; Kraus et al, 2003). ARF6 is thought to contribute to the recruitment of AP-2 and clathrin to the plasma membrane, possibly in part by affecting the lipid composition (Paleotti et al, 2002; Krauss et al, 2003).
Where:
  NECAPs = any of NECAP1, NECAP2
  PI(4,5)P2:AP-2:clathrin:FCHO1,2:ITSNs:EPS15:REPS1:SGIP1:NECAPs:AAK1 = complex of AP-2 Complex, NECAPs, clathrin triskelion, clathrin-coated pit nucleation module, AAK1
  ARFGAP1:ARF6:GTP = complex of ARFGAP1, ARF6:GTP
  ARF6:GTP = complex of GTP, ARF6
PMID: 14581451, 11877457, 21499258, 12847086, 17762867, 22815487, 20211604, 11877461, 14617351, 14555962, 19287005, 22863004, 12447393, 26403691, 11516654, 1847920, 16880396, 15916959, 24130457, 15802264, 12213833, 16707488, 21779028, 16903783
Leads to: step 4, step 20

Reaction 4: AAK1 phosphorylates AP-2 mu subunit at T156
Reaction: PI(4,5)P2:AP-2:clathrin:FCHO1,2:ITSNs:EPS15:REPS1:SGIP1:NECAPs:AAK1 [plasma membrane] + ATP [cytosol] → ADP [cytosol] + PI(4,5)P2:p-T156 AP-2:clathrin:FCHO1,2:ITSNs:EPS15:REPS1:SGIP1:NECAPs:AAK1 [plasma membrane]
Catalyst: PI(4,5)P2:AP-2:clathrin:FCHO1,2:ITSNs:EPS15:REPS1:SGIP1:NECAPs:AAK1 [plasma membrane], protein serine/threonine kinase activity (active unit: AAK1) (EC 2.7.11.-)
AAK1 is a serine-threonine kinase that phosphorylates T156 of the AP2 mu2 subunit (Olusanya et al, 2001; Conner et al, 2002; Conner et al, 2003). This phosphorylation is thought to stabilize the open conformation of the AP-2 complex, exposing the cargo-binding sites and promoting cargo capture (Ricotta et al, 2002). AAK1 kinase activity is stimulated by interaction with clathrin (Conner et al, 2003; Henderson et al, 2007).
Where:
  PI(4,5)P2:p-T156 AP-2:clathrin:FCHO1,2:ITSNs:EPS15:REPS1:SGIP1:NECAPs:AAK1 = complex of SGIP1, NECAPs, 3 p-T156 AP-2 Complex, PIP2, 2 clathrin triskelion, FCHO1,2 dimer, REPS1, AAK1, Eps15, ITSNs
  p-T156 AP-2 Complex = complex of AP2S1, Adaptor protein complex 2 (AP-2) large adaptins, AP2B1, p-T156 AP2M1
  p-T156 AP2M1: with O-phospho-L-threonine at 156
PMID: 11877457, 17494869, 11877461, 14617351, 11516654
Leads to: step 5

Reaction 5: CLASP proteins and cargo are recruited to the nascent clathrin-coated pit
Reaction: CLASP proteins:cargo + PI(4,5)P2:p-T156 AP-2:clathrin:FCHO1,2:ITSNs:EPS15:REPS1:SGIP1:NECAPs:AAK1 → PI(4,5)P2:p-T156 AP-2:clathrin:FCHO1,2:ITSNs:EPS15:REPS1:SGIP1:NECAPs:AAK1:CLASP proteins:cargo
Compartment: plasma membrane
CLASP proteins are recruited to nascent clathrin-coated pits (CCPs) through interactions with AP-2 and clathrin. Although in this pathway cargo recruitment is depicted as occuring after the recruitment of bulk AP-2 and clathrin, a number of studies suggest that they are largely recruited concomitantly (Liu et al, 2010; reviewed in McMahon and Boucrot, 2011). Concurrent interactions with sorting signals in cargo cytoplasmic tails and with clathrin and/or AP-2 ensure that CLASPs and cargo are incorporated into the emerging CCP (Schmid et al, 2006; Edeling et al, 2006; reviewed in Traub, 2009; Traub and Bonifacino, 2013; Kirchausen et al, 2014). In addition, incorporation of CLASPs and cargo may play a role in regulating the timing and dynamics of endocytosis (Loerke et al, 2009; Mettlen et al, 2009; Soohoo et al, 2013; Mettlen et al, 2010; Puthenveedu et al, 2005).
Where:
  CLASP proteins:cargo = any of AGFG1:VAMP7, AP-2:cargo, ARRB:ARRB-binding GPCRs, DAB2,LDLRAP1:LDLR:LDL, EPS15,EPN1,EPN2:ubiquitinated cargo, LRP2:DAB2, PICALM:VAMP2,3,8, STON2,1:SYT dimers
  AGFG1:VAMP7 = complex of AGFG1, VAMP7
  AP-2:cargo = complex of AP-2 Complex, AP-2 cargo
  AP-2 cargo = any of AP-2 YXXPhi cargo, AP-2 dileucine-containing cargo
  AP-2 YXXPhi cargo = any of KIAA0319 dimer, holoTF:TFRC dimer, IGF2R, TGOLN2, SLC18A3, M6PR, PolyUb-CFTR, IL7R
  KIAA0319 dimer = complex of 2 KIAA0319
  holoTF:TFRC dimer = complex of TFRC dimer, 2 holoTF
  TFRC dimer = complex of 2 TFRC(1-760)
  holoTF = complex of apoTF, 2 Fe3+
  PolyUb-CFTR: with ubiquitinylated lysine
  AP-2 dileucine-containing cargo = any of CD3D, CD3G, VAMP4, CD4, SLC2A8, SCARB2
  ARRB:ARRB-binding GPCRs = complex of ARRB-binding GPCRs, ARRB
  ARRB-binding GPCRs = any of CHRM2, WNT5A:FZD4:p-DVL2, p-AVPR2:AVP(20-28), pS-ADRB2:Catecholamine, AGTR1, TACR1
  WNT5A:FZD4:p-DVL2 = complex of N4GlycoAsn-PalmS-WNT5A:FZD4, p-DVL2
  N4GlycoAsn-PalmS-WNT5A:FZD4 = complex of FZD4, palmitoleyl-N-glycosyl WNT5A
  palmitoleyl-N-glycosyl WNT5A: with N4-glycosyl-L-asparagine, O-palmitoleyl-L-serine at 244
  p-DVL2: with phosphorylated residue
  p-AVPR2:AVP(20-28) = complex of AVP(20-28), p-AVPR2
  p-AVPR2: with phosphorylated residue
  pS-ADRB2:Catecholamine = complex of pS-ADRB2, ADR, NAd
  pS-ADRB2: with O-phospho-L-serine
  ADR, NAd = any of ADR, NAd
  ADR = (R)-adrenaline(1+)
  NAd = (R)-noradrenaline(1+)
  ARRB = any of ARRB1, ARRB2
  DAB2,LDLRAP1:LDLR:LDL = complex of DAB2,LDLRAP1, LDL:LDLR complex
  DAB2,LDLRAP1 = any of LDLRAP1, DAB2
  LDL:LDLR complex = complex of LDLR, LDL
  LDL = complex of 1500 cholesterol ester, 690 PL, 170 TAGs, APOB(28-4563), 670 CHOL
  cholesterol ester = cholesteryl ester
  PL = phospholipid
  TAGs = triglyceride
  CHOL = cholesterol
  EPS15,EPN1,EPN2:ubiquitinated cargo = complex of ubiquitinated cargo, EPS15,EPN1,EPN2
  ubiquitinated cargo = any of EGF-like ligands:Ub-p-6Y-EGFR:p-Y371-CBL:GRB2:REPS2, EGF-like ligands:p-6Y-EGFR:p-Y371-CBL:GRB2:CIN85:Endophilin:Epsin:EPS15L1:p-EPS15:HGS:STAM:Clathrin
  EGF-like ligands:Ub-p-6Y-EGFR:p-Y371-CBL:GRB2:REPS2 = complex of REPS2, EGF:Phospho-EGFR (Y1069) dimer Ubiquitinated:Phospho-CBL:GRB2
  EGF:Phospho-EGFR (Y1069) dimer Ubiquitinated:Phospho-CBL:GRB2 = complex of 2 EGF-like ligands, 2 p-Y371-CBL:GRB2, 2 p-6Y-EGFR, 2 ubiquitin
  EGF-like ligands = any of EGF, TGFA(40-89), AREG(101-187), EPGN(23-154), BTC(32-111), EREG(63-108), HBEGF(63-148)
  p-Y371-CBL:GRB2 = complex of p-Y371-CBL, GRB2-1
  p-Y371-CBL: with O4'-phospho-L-tyrosine at 371
  p-6Y-EGFR: with O4'-phospho-L-tyrosine at 1016, O4'-phospho-L-tyrosine at 1069, O4'-phospho-L-tyrosine at 1092, O4'-phospho-L-tyrosine at 1110, O4'-phospho-L-tyrosine at 1172, O4'-phospho-L-tyrosine at 1197
  ubiquitin = any of RPS27A(1-76), UBA52(1-76), UBB(1-76), UBB(77-152), UBB(153-228), UBC(1-76), UBC(77-152), UBC(153-228), UBC(229-304), UBC(305-380), UBC(381-456), UBC(457-532), UBC(533-608), UBC(609-684)
  EGF-like ligands:p-6Y-EGFR:p-Y371-CBL:GRB2:CIN85:Endophilin:Epsin:EPS15L1:p-EPS15:HGS:STAM:Clathrin = complex of EPN1, CIN85:endophilin, 2 GRB2-1, 2 EGF-like ligands, EPS15L1, Clathrin:AP-2 complex, 2 p-6Y-EGFR, p-Eps15:HGS:STAM, 2 p-Y371-CBL
  CIN85:endophilin = complex of SH3KBP1 tetramer, SH3GLs
  SH3KBP1 tetramer = complex of 4 SH3KBP1
  SH3GLs = any of SH3GL2 dimer, SH3GL1 dimer, SH3GL3 dimer
  SH3GL2 dimer = complex of 2 SH3GL2
  SH3GL1 dimer = complex of 2 SH3GL1
  SH3GL3 dimer = complex of 2 SH3GL3
  Clathrin:AP-2 complex = complex of 3xCLTA:3xCLTC, AP-2 complex
  3xCLTA:3xCLTC = complex of 3 CLTA, 3 CLTC
  AP-2 complex = complex of Adaptor protein complex 2 (AP-2) large adaptins, AP2M1, AP2B1, AP2S1
  p-Eps15:HGS:STAM = complex of HGS, p-Y849 EPS15, STAM
  p-Y849 EPS15: with O4'-phospho-L-tyrosine at 849
  STAM = any of STAM, STAM2
  EPS15,EPN1,EPN2 = any of Eps15, EPN1, EPN2
  LRP2:DAB2 = complex of DAB2, LRP2
  PICALM:VAMP2,3,8 = complex of PICALMs, VAMP2,3,8
  PICALMs = any of PICALM, SNAP91
  VAMP2,3,8 = any of VAMP2, VAMP3, VAMP8
  STON2,1:SYT dimers = complex of SYT dimers, STON2,1
  SYT dimers = any of SYT1 dimer, SYT2 dimer, SYT9 dimer, SYT11 dimer, SYT8 dimer
  SYT1 dimer = complex of 2 SYT1
  SYT2 dimer = complex of 2 SYT2
  SYT9 dimer = complex of 2 SYT9
  SYT11 dimer = complex of 2 SYT11
  SYT8 dimer = complex of 2 SYT8
  STON2,1 = any of STON2, STON1
  PI(4,5)P2:p-T156 AP-2:clathrin:FCHO1,2:ITSNs:EPS15:REPS1:SGIP1:NECAPs:AAK1:CLASP proteins:cargo = complex of CLASP proteins:cargo, PI(4,5)P2:p-T156 AP-2:clathrin:FCHO1,2:ITSNs:EPS15:REPS1:SGIP1:NECAPs:AAK1
PMID: 16516836, 24186068, 17018281, 19296720, 19458185, 23536704, 24789820, 20231386, 19696796, 21187331, 21779028, 16903783
Follows, from another pathway: AP-2 directly binds some endocytic cargo (in Cargo recognition for clathrin-mediated endocytosis); LDLR is bound by DAB2 and ARH (in Cargo recognition for clathrin-mediated endocytosis); DAB2 binds LRP2 (in Cargo recognition for clathrin-mediated endocytosis); Epsin family proteins bind ubiquitinated cargo (in Cargo recognition for clathrin-mediated endocytosis); ARRB bind GPCRs (in Cargo recognition for clathrin-mediated endocytosis); ARBB recruits GPCRs into clathrin-coated pits (in Cargo recognition for clathrin-mediated endocytosis); AGFG1 binds VAMP7 (in Cargo recognition for clathrin-mediated endocytosis); STON2 binds SYT proteins (in Cargo recognition for clathrin-mediated endocytosis); PICALM binds R-SNAREs (in Cargo recognition for clathrin-mediated endocytosis)
Leads to: step 6

Reaction 6: Clathrin recruits PIK3C2A
Reaction: PIK3C2A [cytosol] + PI(4,5)P2:p-T156 AP-2:clathrin:FCHO1,2:ITSNs:EPS15:REPS1:SGIP1:NECAPs:AAK1:CLASP proteins:cargo [plasma membrane] → PI(4,5)P2:p-T156 AP-2:clathrin:FCHO1,2:ITSNs:EPS15:REPS1:SGIP1:NECAPs:AAK1:CLASP proteins:cargo:PIK3C2A [plasma membrane]
PIK3C2A is a member of the class II PI 3 kinases, and phosphorylates PI(4)P to PI(3,4)P2 at the plasma membrane. PIK3C2A interacts with clathrin through a clathrin-binding domain in its unique N-terminal tail and localizes to late-stage clathrin-coated pits (Domin et al, 2000; Gaidarov et al, 2001; Gaidarov et al, 2005). Binding to clathrin stimulates the kinase activity of PIK3C2A and promotes the production of PI(3,4)P2 at the plasma membrane (Gaidarov et al, 2001). PI(3,4)P2 formation by PIK3C2A contributes to maturation of clathrin-coated pits by promoting the recruitment of BAR-domain containing proteins such as SNX9, which stimulate membrane curvature required for vesicle formation and eventual fission (Posor et al, 2013; reveiwed in Daumke et al, 2014).
Where:
  PI(4,5)P2:p-T156 AP-2:clathrin:FCHO1,2:ITSNs:EPS15:REPS1:SGIP1:NECAPs:AAK1:CLASP proteins:cargo:PIK3C2A = complex of PI(4,5)P2:p-T156 AP-2:clathrin:FCHO1,2:ITSNs:EPS15:REPS1:SGIP1:NECAPs:AAK1:CLASP proteins:cargo, PIK3C2A
PMID: 11239472, 10766823, 16215232, 23823722, 24581490
Leads to: step 7, step 19

Reaction 7: F- and N- BAR domain proteins bind the clathrin-coated pit
Reaction: PACSIN dimers [cytosol] + FNBP1 dimer [cytosol] + SNX9,18 [cytosol] + FNBP1L dimer [cytosol] + PI(4,5)P2:p-T156 AP-2:clathrin:FCHO1,2:ITSNs:EPS15:REPS1:SGIP1:NECAPs:AAK1:CLASP proteins:cargo:PIK3C2A [plasma membrane] + AMPH:BIN1 [cytosol] + SH3GLs [cytosol] + TRIP10 dimer [cytosol] → PI(4,5)P2:p-T156 AP-2:clathrin:ITSNs:EPS15:REPS1:SGIP1:NECAPs:AAK1:CLASP proteins:cargo:F-BAR proteins:BAR domain proteins [plasma membrane] + FCHO1,2 dimer [cytosol] + PIK3C2A [cytosol]
Activated by: PI(3,4)P2 [plasma membrane]
BAR (BIN/amphiphysin/Rvs) domain proteins sense and contribute to membrane curvature. BAR domain proteins generally form long, coiled-coil homo- or hetero-dimers with a concave inner surface that interacts with membranes (reviewed in Gallop and McMahon, 2005; Daumke et al, 2014). F-BAR domain proteins such as FCHo 1 and 2 recognize shallow membrane curvature and are generally recruited early in the formation of clathrin-coated pit (Itoh et al, 2005; Kamioka et al, 2004; Henne et al, 2007; Shimada et al, 2007; Henne et al, 2010). FNBP proteins and N-BAR containing endocytic proteins such as SNX9 and 18, amphiphysin (AMPH) and endophilins recognize regions of membrane with greater curvature, interact with dynamin and likely play a later role in CCP formation with spatiotemporal coupling to vesicle scission (Kamioka et al, 2004; Itoh et al, 2005; Soulet et al, 2005; Shimada et al, 2007; Shin et al, 2008; Taylor et al, 2011; reveiwed in McMahon and Boucrot, 2011). These proteins are recruited to the complex through interactions with core components of the clathrin-coated pit, and in the case of SNX9, also through interaction with PI(3,4)P2, which is generated at late stages by clathrin-associated PIK3C2A (Lundmark and Carlson, 2003; Schmid et al, 2006; Dergai et al, 2010; Brett et al, 2002 : Posor et al, 2013; reviewed in Daumke et al, 2014). Early BAR domain containing proteins such as FCHo1 and 2 are not present in either late stage clathrin-coated pits or in free clathrin-coated vesicles. Although the precise timing of their dissociation is not known, in this pathway, they are shown leaving the clathrin-coated pit upon recruitment of the more highly curved N-BAR proteins (Taylor et al, 2011).
Where:
  PACSIN dimers = any of PACSIN2 dimer, PACSIN1 dimer, PACSIN3 dimer
  PACSIN2 dimer = complex of 2 PACSIN2
  PACSIN1 dimer = complex of 2 PACSIN1
  PACSIN3 dimer = complex of 2 PACSIN3
  FNBP1 dimer = complex of 2 FNBP1
  SNX9,18 = any of SNX9, SNX18
  FNBP1L dimer = complex of 2 FNBP1L
  AMPH:BIN1 = complex of BIN1, AMPH
  TRIP10 dimer = complex of 2 TRIP10
  PI(4,5)P2:p-T156 AP-2:clathrin:ITSNs:EPS15:REPS1:SGIP1:NECAPs:AAK1:CLASP proteins:cargo:F-BAR proteins:BAR domain proteins = complex of FNBP1 dimer, PACSIN dimers, PI(4,5)P2:ITSNs:EPS15:REPS1:clathrin:NECAPs:p-T156 AP-2:SGIP1:CLASP proteins:cargo, SNX9,18, FNBP1L dimer, SH3GLs, AMPH:BIN1, TRIP10 dimer
  PI(4,5)P2:ITSNs:EPS15:REPS1:clathrin:NECAPs:p-T156 AP-2:SGIP1:CLASP proteins:cargo = complex of SGIP1, NECAPs, 3 p-T156 AP-2 Complex, PIP2, CLASP proteins:cargo, 2 clathrin triskelion, REPS1, ITSNs, Eps15, AAK1
  PI(3,4)P2 = 1-phosphatidyl-1D-myo-inositol 3,4-bisphosphate
PMID: 20946875, 17512409, 16326391, 18388313, 21445324, 12952949, 15252009, 15703209, 12057195, 17540576, 15649145, 23823722, 20448150, 24581490, 21779028, 16903783
Leads to: step 8

Reaction 8: SNX9 recruits components of the actin polymerizing machinery
Reaction: PI(4,5)P2:p-T156 AP-2:clathrin:ITSNs:EPS15:REPS1:SGIP1:NECAPs:AAK1:CLASP proteins:cargo:F-BAR proteins:BAR domain proteins [plasma membrane] + f-actin [plasma membrane] + HIP1R dimer [cytosol] + ARP2/3 complex [cytosol] + WASL,CTTN [cytosol] + HIP1 dimer [cytosol] → PI(4,5)P2:p-T156 AP-2:clathrin:ITSNs:EPS15:REPS1:SGIP1:NECAPs:AAK1:CLASP proteins:cargo:F-BAR proteins:BAR domain proteins:ARP2/3 complex:WASL:f-actin:HIP dimers [plasma membrane]
Actin polymerization is not absolutely required for clathrin-mediated endocytosis, and disruption of actin does not interfere with the early stages of clathrin-coated pit formation. Actin is required to complete vesicle formation under conditions of high membrane tension, such as on the apical side of polarized epithelial cell, while actin is dispensable for this process in the absence of membrane tension (Boulant et al, 2011). In cases where actin is required, it appears to be recruited late to the emerging clathrin-coated pit, just prior to or coincident with the recruitment of dynamin and vesicle scission (Taylor et al, 2011; Taylor et al, 2012; reviewed in McMahon and Boucrot, 2011). Recruitment of actin depends on the ARP2/3 complex, and cortactin or the neural Wiscott-Aldrich syndrome proteins WASL. These proteins, in turn, are recruited through interactions with N-BAR domain containing proteins such as SNX9 (Yarar et al, 2007; Shin et al, 2007; Shin et al, 2008; Ferguson et al, 2009; reviewed in Lundmark and Carlsson, 2009; McMahon and Boucrot, 2011).
HIP1 and HIP1R are additional components of the late clathrin-coated pit that interact with clathrin and AP-2 and may contribute to actin nucleation (Waelter et al, 2001; Mishra et al, 2001;Metzler et al, 2001; Legendre-Guillemin et al, 2002; Wilbur et al, 2008; Taylor et al, 2011).
Where:
  HIP1R dimer = complex of 2 HIP1R
  ARP2/3 complex = complex of ARPC3, ARPC1A, ARPC2, ARP2:ATP, ARPC5, ARP3:ATP, ARPC4
  ARP2:ATP = complex of ACTR2, ATP
  ARP3:ATP = complex of ACTR3, ATP
  WASL,CTTN = any of CTTN, WASL
  HIP1 dimer = complex of 2 HIP1
  PI(4,5)P2:p-T156 AP-2:clathrin:ITSNs:EPS15:REPS1:SGIP1:NECAPs:AAK1:CLASP proteins:cargo:F-BAR proteins:BAR domain proteins:ARP2/3 complex:WASL:f-actin:HIP dimers = complex of PI(4,5)P2:p-T156 AP-2:clathrin:ITSNs:EPS15:REPS1:SGIP1:NECAPs:AAK1:CLASP proteins:cargo:F-BAR proteins:BAR domain proteins, f-actin, HIP1R dimer, ARP2/3 complex, WASL,CTTN, HIP1 dimer
PMID: 11517213, 11577110, 20059951, 22505844, 18790740, 19092055, 18388313, 21841790, 21445324, 17681954, 11532990, 17609109, 11889126, 21779028
Leads to: step 9

Reaction 9: BAR domain proteins recruit dynamin
Reaction: PI(4,5)P2:p-T156 AP-2:clathrin:ITSNs:EPS15:REPS1:SGIP1:NECAPs:AAK1:CLASP proteins:cargo:F-BAR proteins:BAR domain proteins:ARP2/3 complex:WASL:f-actin:HIP dimers [plasma membrane] + DNM:GTP [cytosol] → PI(4,5)P2:p-T156 AP-2:clathrin:ITSNs:EPS15:REPS1:SGIP1:NECAPs:AAK1:CLASP proteins:cargo:F-BAR proteins:BAR domain proteins:ARP2/3 complex:WASL:f-actin:HIP dimers:DNM:GTP [plasma membrane]
Dynamin is a large GTPase whose GTP hydrolysis activity is required for the scission of clathrin-coated vesicles from the plasma membrane (reviewed in Ferguson and De Camilli, 2012). Dynamin is recruited to the plasma membrane through protein-protein interactions with many components of the clathrin-coated pit including ITSNs, SNX9 and 18 and amphiphysin (Lundmark and Carlsson, 2003; Soulet et al, 2005; David et al, 1996; Owen et al, 1998; Shupliakov et al, 1997). Although dynamin is recruited at lower levels throughout formation of the clathrin-coated pit, the bulk of dynamin is recruited at late stages, after the incorporation of BAR domain-containing proteins and actin-polymerizing factors (Ferguson et al, 2009; Taylor et al, 2011; Taylor et al, 2012; Posor et al, 2013; Meineke et al, 2013; Aguet et al, 2013; reviewed in Daumke et al, 2014). Several BAR domain proteins have SH3 domains that bind the proline rich domain (PRD) of dynamin. These interactions regulate dynamin GTPsae activity and vesicle formation (Neuman and Schmid, 2013). To facilitate scission of a clathrin-coated pit from the plasma membrane, dynamin self assembles into helical oligomers, stimulating its GTPase activity and contributing to the membrane remodeling required to form the neck of the emerging vesicle (Sweitzer and Hinshaw 1998; Yoshida et al, 2004; Chappie et al, 2010; Faelber et al, 2011; Ford et al, 2011; reviewed in McMahon and Boucrot, 2011; Daumke et al, 2014).
Where:
  DNM:GTP = complex of GTP, Dynamin
  Dynamin = any of DNM2, DNM1, DNM3
  PI(4,5)P2:p-T156 AP-2:clathrin:ITSNs:EPS15:REPS1:SGIP1:NECAPs:AAK1:CLASP proteins:cargo:F-BAR proteins:BAR domain proteins:ARP2/3 complex:WASL:f-actin:HIP dimers:DNM:GTP = complex of PI(4,5)P2:p-T156 AP-2:clathrin:ITSNs:EPS15:REPS1:SGIP1:NECAPs:AAK1:CLASP proteins:cargo:F-BAR proteins:BAR domain proteins:ARP2/3 complex:WASL:f-actin:HIP dimers, DNM:GTP
PMID: 20059951, 22233676, 22505844, 23861397, 23891661, 21927000, 12952949, 21445324, 20428113, 9092476, 15703209, 9635431, 8552632, 23823722, 15318165, 23297414, 21927001, 24581490, 21779028, 9736607
Leads to: step 10

Reaction 10: Endophilins recruit synaptojanins to the clathrin-coated pit
Reaction: PI(4,5)P2:p-T156 AP-2:clathrin:ITSNs:EPS15:REPS1:SGIP1:NECAPs:AAK1:CLASP proteins:cargo:F-BAR proteins:BAR domain proteins:ARP2/3 complex:WASL:f-actin:HIP dimers:DNM:GTP [plasma membrane] + SYNJs,OCRL [cytosol] → PI(4,5)P2:p-T156 AP-2:clathrin:ITSNs:EPS15:REPS1:SGIP1:NECAPs:AAK1:CLASP proteins:cargo:F-BAR proteins:BAR domain proteins:ARP2/3 complex:WASL:f-actin:HIP dimers:DNM:GTP:SYNJs [plasma membrane]
Synaptojanin (SYNJ) 1 and 2 are inositol-5-phosphatases that sequentially convert PI(4,5)P2 to PI(4)P and PI (Cremona et al 1999; reviewed in Billcliff and Lowe, 2014). Conversion of PI(4,5)P2 to PI(4)P and PI accompanies maturation of the clathrin-coated pit, and consistent with this, SYNJ proteins are recruited to the clathrin-coated pit through interactions with a number of endocytic proteins including ITSNs, EPS15, PACSIN proteins and endophilins, as well as with clathrin and AP-2 (Haffner et al, 1997; Cestra et al, 1999; Maire et al, 2004; Schuske et al, 2003; Verstreken et al, 2003; Modregger et al, 2000; Perera et al 2006; Milosevic et al, 2011; reviewed in Dittman and Ryan, 2009). SYJN1 exists in two isoforms, a longer 170 kDA isoform and a shorter 145 kDA isoform, with slightly different roles. The recruitment and activity of SYNJ1-145 appears to largely coincide with that of dynamin at later stages of vesicle formation, while the SYNJ1-170 isoform also plays earlier roles in stabilizing the growing clathrin-coated vesicle (Perera et al, 2006; Taylor et al, 2011; Antonescu et al, 2011). SYNJ-mediated hydrolysis of PI(4,5)P2 to PI(4)P is most efficient on highly curved, endophilin-coated tubules of the vesicle neck and contributes to dynamin-mediated membrane scission (Chang-Ileto et al, 2011; reviewed in Daumke et al, 2014; McMahon and Boucrot, 2011).
In addition to SYNJ1 and 2, other inositol-5-phosphatases are also recruited to the CCP at the time of scission. These include OCRL, which is recruited through interaction with clathrin as well as the RAB5 interactor APPL1 (Erdmann et al, 2007; Mao et al, 2009; Taylor et al, 2011; Nandez et al, 2014).
Where:
  SYNJs,OCRL = any of SYNJ1, SYNJ2, OCRL
  PI(4,5)P2:p-T156 AP-2:clathrin:ITSNs:EPS15:REPS1:SGIP1:NECAPs:AAK1:CLASP proteins:cargo:F-BAR proteins:BAR domain proteins:ARP2/3 complex:WASL:f-actin:HIP dimers:DNM:GTP:SYNJs = complex of PI(4,5)P2:p-T156 AP-2:clathrin:ITSNs:EPS15:REPS1:SGIP1:NECAPs:AAK1:CLASP proteins:cargo:F-BAR proteins:BAR domain proteins:ARP2/3 complex:WASL:f-actin:HIP dimers:DNM:GTP, SYNJs,OCRL
PMID: 24966051, 14622578, 17158794, 11082044, 10535736, 19575674, 17765681, 25107275, 22099461, 9428629, 14622579, 21445324, 21613550, 19536138, 10542231, 15260957, 24581490, 21779028, 21316588
Leads to: step 11

Reaction 11: SYNJ hydrolyze PI(4,5)P2 to PI(4)P
Reaction: PI(4,5)P2:p-T156 AP-2:clathrin:ITSNs:EPS15:REPS1:SGIP1:NECAPs:AAK1:CLASP proteins:cargo:F-BAR proteins:BAR domain proteins:ARP2/3 complex:WASL:f-actin:HIP dimers:DNM:GTP:SYNJs [plasma membrane] + H2O [cytosol] → PI(4)P:p-T156 AP-2:clathrin:ITSNs:EPS15:REPS1:SGIP1:NECAPs:AAK1:CLASP proteins:cargo:F-BAR proteins:BAR domain proteins:ARP2/3 complex:WASL:f-actin:HIP dimers:DNM:GTP:SYNJs [plasma membrane] + Pi [cytosol]
Catalyst: PI(4,5)P2:p-T156 AP-2:clathrin:ITSNs:EPS15:REPS1:SGIP1:NECAPs:AAK1:CLASP proteins:cargo:F-BAR proteins:BAR domain proteins:ARP2/3 complex:WASL:f-actin:HIP dimers:DNM:GTP:SYNJs [plasma membrane], phosphatidylinositol-4,5-bisphosphate 5-phosphatase activity (active unit: SYNJs,OCRL) (EC 3.1.3.36)
Inositol-5-phosphatases like SYNJs and OCRL hydrolyze PI(4,5)P2 to PI(4)P. In the context of CME, this promotes the abortive turnover (disassembly) of some CCPs, contributes to the dynamin-mediated scission of the clathrin-coated vesicle neck, and promotes clathrin uncoating following scission (Guan et al, 2010; Cremona et al, 1999; Mani et al, 2007; Chang-Ileto et al, 2011; Antonescu et al, 2011; reviewed in McMahon and Boucrot, 2011; Daumke et al, 2014).
Where:
  PI(4)P:p-T156 AP-2:clathrin:ITSNs:EPS15:REPS1:SGIP1:NECAPs:AAK1:CLASP proteins:cargo:F-BAR proteins:BAR domain proteins:ARP2/3 complex:WASL:f-actin:HIP dimers:DNM:GTP:SYNJs = complex of FNBP1 dimer, SGIP1, PI4P, CLASP proteins:cargo, 2 clathrin triskelion, HIP1R dimer, REPS1, AMPH:BIN1, SH3GLs, Eps15, TRIP10 dimer, WASL,CTTN, HIP1 dimer, PACSIN dimers, NECAPs, f-actin, 3 p-T156 AP-2 Complex, SNX9,18, FNBP1L dimer, ITSNs, SYNJs,OCRL, ARP2/3 complex, AAK1, DNM:GTP
  PI4P = 1-phosphatidyl-1D-myo-inositol 4-phosphate
PMID: 18093523, 21613550, 20826345, 10535736, 24581490, 21779028
Leads to: step 12

Reaction 12: Dynamin-mediated GTP hydrolysis promotes vesicle scission
Reaction: PI(4)P:p-T156 AP-2:clathrin:ITSNs:EPS15:REPS1:SGIP1:NECAPs:AAK1:CLASP proteins:cargo:F-BAR proteins:BAR domain proteins:ARP2/3 complex:WASL:f-actin:HIP dimers:DNM:GTP:SYNJs [plasma membrane] + H2O [cytosol] → Pi [cytosol] + PI(4)P:p-T156 AP-2:clathrin:ITSNs:EPS15:REPS1:SGIP1:NECAPs:AAK1:CLASP proteins:cargo:F-BAR proteins:BAR domain proteins:ARP2/3 complex:WASL:f-actin:HIP dimers:DNM:GDP:SYNJs [clathrin-coated endocytic vesicle membrane]
Catalyst: PI(4)P:p-T156 AP-2:clathrin:ITSNs:EPS15:REPS1:SGIP1:NECAPs:AAK1:CLASP proteins:cargo:F-BAR proteins:BAR domain proteins:ARP2/3 complex:WASL:f-actin:HIP dimers:DNM:GTP:SYNJs [plasma membrane], GTPase activity (active unit: Dynamin) (EC 3.6.5.-)
Self-assembly of dynamin around the neck of the emerging clathrin-coated vesicle stimulates its GTPase activity. This in turn promotes a conformational change in dynamin organization that is required for membrane fission (Hinshaw and Schmid, 1995; Sweitzer and Hinshaw, 1998; Takei et al, 1999; Yoshida et al, 2004; Chappie et al, 2010; Chappie et al, 2011; Ford et al, 2011; Faelber et al, 2011; reviewed in Daumke et al, 2014).
Where:
  PI(4)P:p-T156 AP-2:clathrin:ITSNs:EPS15:REPS1:SGIP1:NECAPs:AAK1:CLASP proteins:cargo:F-BAR proteins:BAR domain proteins:ARP2/3 complex:WASL:f-actin:HIP dimers:DNM:GDP:SYNJs = complex of FNBP1 dimer, SGIP1, 2 clathrin triskelion, HIP1R dimer, REPS1, AMPH:BIN1, SH3GLs, Eps15, TRIP10 dimer, CLASP proteins:cargo, WASL,CTTN, HIP1 dimer, PI4P, PACSIN dimers, NECAPs, f-actin, 3 p-T156 AP-2 Complex, SNX9,18, FNBP1L dimer, DNM:GDP, ITSNs, SYNJs,OCRL, ARP2/3 complex, AAK1
  DNM:GDP = complex of GDP, Dynamin
PMID: 20428113, 10559861, 9635431, 15318165, 21927001, 7877694, 21927000, 24581490, 21962517
Leads to: step 13

Reaction 13: Clathrin recruits auxilins to the clathrin-coated vesicle
Reaction: GAK,DNAJC6 [cytosol] + PI(4)P:p-T156 AP-2:clathrin:ITSNs:EPS15:REPS1:SGIP1:NECAPs:AAK1:CLASP proteins:cargo:F-BAR proteins:BAR domain proteins:ARP2/3 complex:WASL:f-actin:HIP dimers:DNM:GDP:SYNJs [clathrin-coated endocytic vesicle membrane] → PI(4)P:p-T156 AP-2:clathrin:ITSNs:EPS15:REPS1:SGIP1:NECAPs:AAK1:CLASP proteins:cargo:F-BAR proteins:BAR domain proteins:ARP2/3 complex:WASL:f-actin:HIP dimers:DNM:GDP:SYNJs:auxilin [clathrin-coated endocytic vesicle membrane]
After fission from the plasma membrane, auxilin proteins DNAJC6 and GAK are recruited to the vesicle through interaction with clathrin and phosphoinositides, in particular PI4P (Greener et al, 2000; Lee et al, 2006; Massol et al, 2006; Taylor et al, 2011; Scheele et al, 2001; Fotin et al, 2004a; Fotin et al, 2004b; Guan et al, 2010; reviewed in McMahon and Boucrot, 2011; Sousa and Lafer, 2015). Auxilin in turn recruits the ATPase HSPA8 (also known as HSC70) , which uses the energy from ATP hydrolysis to remove the clathrin-coat from the vesicle, priming it for fusion with a subsequent endosomal compartment (Schlossman et al, 1984; Ungewickell et al, 1995; Rappoport et al, 2008; Xing et al, 2010; Bocking et al, 2011; Rothnie et al, 2011; reviewed in McMahon and Boucrot, 2011; Sousa and Lafer, 2015).
Where:
  GAK,DNAJC6 = any of DNAJC6, GAK
  PI(4)P:p-T156 AP-2:clathrin:ITSNs:EPS15:REPS1:SGIP1:NECAPs:AAK1:CLASP proteins:cargo:F-BAR proteins:BAR domain proteins:ARP2/3 complex:WASL:f-actin:HIP dimers:DNM:GDP:SYNJs:auxilin = complex of GAK,DNAJC6, 2 clathrin triskelion, HIP1R dimer, REPS1, AMPH:BIN1, SH3GLs, CLASP proteins:cargo, HIP1 dimer, NECAPs, SNX9,18, FNBP1L dimer, ITSNs, SYNJs,OCRL, FNBP1 dimer, SGIP1, Eps15, TRIP10 dimer, WASL,CTTN, PI4P, PACSIN dimers, f-actin, 3 p-T156 AP-2 Complex, DNM:GDP, ARP2/3 complex, AAK1
PMID: 15502813, 26042225, 20033059, 17978091, 20826345, 10625686, 16798879, 21445324, 8524399, 11470803, 21779028, 15502812, 6146630
Leads to: step 14

Reaction 14: Auxilin recruits HSPA8:ATP to the clathrin-coated vesicle
Reaction: HSPA8:ATP [cytosol] + PI(4)P:p-T156 AP-2:clathrin:ITSNs:EPS15:REPS1:SGIP1:NECAPs:AAK1:CLASP proteins:cargo:F-BAR proteins:BAR domain proteins:ARP2/3 complex:WASL:f-actin:HIP dimers:DNM:GDP:SYNJs:auxilin [clathrin-coated endocytic vesicle membrane] → PI(4)P:p-T156 AP-2:clathrin:ITSNs:EPS15:REPS1:SGIP1:NECAPs:AAK1:CLASP proteins:cargo:F-BAR proteins:BAR domain proteins:ARP2/3 complex:WASL:f-actin:HIP dimers:DNM:GDP:SYNJs:auxilin:HSPA8:ATP [clathrin-coated endocytic vesicle membrane]
HSPA8 (also known as HSC70) is recruited to the clathrin-coated vesicle through interaction with DNA J proteins GAK and DNAJC6 (Rapoport et al, 2008; Xing et al, 2010; reviewed in Sousa and Lafer, 2015). Recent studies examining the stoichiometry of uncoating predict between one and three HSPA8 molecules are required per clathrin triskelion for maximal uncoating in vitro (Bocking et al, 2011; Rothnie et al, 2011). After ATP hydrolysis, HSPA8 remains associated with the liberated clathrin, which prevents aberrant repolymerization and association of clathrin (Schlossman et al, 1984; reviewed in Sousa and Lafer, 2015).
Where:
  HSPA8:ATP = complex of ATP, HSPA8(2-646)
  PI(4)P:p-T156 AP-2:clathrin:ITSNs:EPS15:REPS1:SGIP1:NECAPs:AAK1:CLASP proteins:cargo:F-BAR proteins:BAR domain proteins:ARP2/3 complex:WASL:f-actin:HIP dimers:DNM:GDP:SYNJs:auxilin:HSPA8:ATP = complex of HSPA8:ATP, GAK,DNAJC6, 2 clathrin triskelion, HIP1R dimer, REPS1, AMPH:BIN1, SH3GLs, CLASP proteins:cargo, HIP1 dimer, NECAPs, SNX9,18, FNBP1L dimer, ITSNs, SYNJs,OCRL, FNBP1 dimer, SGIP1, Eps15, TRIP10 dimer, WASL,CTTN, PI4P, PACSIN dimers, f-actin, 3 p-T156 AP-2 Complex, DNM:GDP, ARP2/3 complex, AAK1
PMID: 20033059, 26042225, 21482805, 17978091, 21278753, 6146630
Leads to: step 15

Reaction 15: HSPA8-mediated ATP hydrolysis promotes vesicle uncoating
Reaction: PI(4)P:p-T156 AP-2:clathrin:ITSNs:EPS15:REPS1:SGIP1:NECAPs:AAK1:CLASP proteins:cargo:F-BAR proteins:BAR domain proteins:ARP2/3 complex:WASL:f-actin:HIP dimers:DNM:GDP:SYNJs:auxilin:HSPA8:ATP [clathrin-coated endocytic vesicle membrane] + H2O [cytosol] → clathrin:HSPA8:ADP [cytosol] + PI(4)P:p-T156 AP-2:ITSNs:EPS15:REPS1:SGIP1:NECAPs:AAK1:CLASP proteins:cargo:F-BAR proteins:BAR domain proteins:ARP2/3 complex:WASL:f-actin:HIP dimers:DNM:GDP:SYNJs:auxilin [clathrin-coated endocytic vesicle membrane] + Pi [cytosol]
Catalyst: PI(4)P:p-T156 AP-2:clathrin:ITSNs:EPS15:REPS1:SGIP1:NECAPs:AAK1:CLASP proteins:cargo:F-BAR proteins:BAR domain proteins:ARP2/3 complex:WASL:f-actin:HIP dimers:DNM:GDP:SYNJs:auxilin:HSPA8:ATP [clathrin-coated endocytic vesicle membrane], ATP hydrolysis activity (active unit: HSPA8(2-646)) (EC 3.6.1.3)
HSPA8 hydrolyzes ATP to promote dissociation of the clathrin coat from the vesicle (reviewed in Sousa and Lafer, 2015). Interaction of HSPA8 with the C-terminal tail of clathrin may sterically block re-stabilization of the clathrin coat, which is thought to undergo transient cycles of 'breathing', or loosening of the interactions between the triskelions (Barouch et al, 1997; Rapoport et al, 2008; Xing et al, 2010). Alternately, HSPA8 may destabilize the clathrin coat through intermolecular collisions with the coat (reveiwed in Sousa and Lafer, 2015). The HSPA8-clathrin interaction persists once clathrin has been removed from the vesicle. This is thought to preclude aberrant repolymerization of clathrin by sequestering free clathrin (Schlossman et al, 1984; reviewed in Sousa and Lafer, 2015).
Where:
  clathrin:HSPA8:ADP = complex of 2 clathrin triskelion, HSPA8:ADP
  HSPA8:ADP = complex of ADP, HSPA8(2-646)
  PI(4)P:p-T156 AP-2:ITSNs:EPS15:REPS1:SGIP1:NECAPs:AAK1:CLASP proteins:cargo:F-BAR proteins:BAR domain proteins:ARP2/3 complex:WASL:f-actin:HIP dimers:DNM:GDP:SYNJs:auxilin = complex of FNBP1 dimer, SGIP1, GAK,DNAJC6, HIP1R dimer, REPS1, AMPH:BIN1, SH3GLs, Eps15, TRIP10 dimer, CLASP proteins:cargo, WASL,CTTN, HIP1 dimer, PI4P, PACSIN dimers, NECAPs, f-actin, 3 p-T156 AP-2 Complex, SNX9,18, FNBP1L dimer, DNM:GDP, ITSNs, SYNJs,OCRL, ARP2/3 complex, AAK1
PMID: 26042225, 20033059, 17978091, 9100026, 6146630
Leads to: step 16

Reaction 16: RAB5 and GAPVD1 bind AP-2
Reaction: GGC-RAB5:GDP:GAPVD1 + PI(4)P:p-T156 AP-2:ITSNs:EPS15:REPS1:SGIP1:NECAPs:AAK1:CLASP proteins:cargo:F-BAR proteins:BAR domain proteins:ARP2/3 complex:WASL:f-actin:HIP dimers:DNM:GDP:SYNJs:auxilin → PI(4)P:p-T156 AP-2:ITSNs:EPS15:REPS1:SGIP1:NECAPs:AAK1:CLASP proteins:cargo:F-BAR proteins:BAR domain proteins:ARP2/3 complex:WASL:f-actin:HIP dimers:DNM:GDP:SYNJs:auxilin
Compartment: clathrin-coated endocytic vesicle membrane
RAB5 is a small GTPase that is implicated in clathrin-mediated endocytosis (Chavrier et al, 1990; McLauchlan et al, 1998; Shin et al, 2002; Taylor et al, 2011; reviewed in Stenmark, 2009; Wandiger-Ness and Zerial, 2014). Recent studies have shown that RAB5 and its associated GEF GAPVD1 may contribute to AP-2 uncoating by displacing AAK1 and promoting the net dephosphorylation of the AP-2 mu2 subunit. This is predicted to destabilize interactions with the plasma membrane and promote uncoating (Sato et al, 2005; Hunker et al, 2006; Smerdjieva et al, 2008). RAB5 and GAPVD1 also increase PI(4,5)P2 turnover, likely through recruitment of a class I PI3K or a PI phosphatase (Christoforidis et al, 1999; Shin et al, 2005).
Where:
  GGC-RAB5:GDP:GAPVD1 = complex of GAPVD1, GGC-RAB5:GDP
  GGC-RAB5:GDP = complex of GDP, GGC-RAB5
  GGC-RAB5 = any of GGC-RAB5A, GGC-RAB5B, GGC-RAB5C
  GGC-RAB5A: with S-geranylgeranyl-L-cysteine at 212, S-geranylgeranyl-L-cysteine at 213
  GGC-RAB5B: with S-geranylgeranyl-L-cysteine at 212, S-geranylgeranyl-L-cysteine at 213
  GGC-RAB5C: with S-geranylgeranyl-L-cysteine at 213, S-geranylgeranyl-L-cysteine at 214
  PI(4)P:p-T156 AP-2:ITSNs:EPS15:REPS1:SGIP1:NECAPs:AAK1:CLASP proteins:cargo:F-BAR proteins:BAR domain proteins:ARP2/3 complex:WASL:f-actin:HIP dimers:DNM:GDP:SYNJs:auxilin (as a complex) = complex of GGC-RAB5:GDP:GAPVD1, PI(4)P:p-T156 AP-2:ITSNs:EPS15:REPS1:SGIP1:NECAPs:AAK1:CLASP proteins:cargo:F-BAR proteins:BAR domain proteins:ARP2/3 complex:WASL:f-actin:HIP dimers:DNM:GDP:SYNJs:auxilin
PMID: 21445324, 25341920, 18981233, 19603039, 9427626, 2115402, 10559924, 15895077, 16103228, 16410077
Leads to: step 17